Reaction: diphosphate (MNXM11) + (+)-beta-barbatene (MNXM13430) = (2E,6E)-farnesyl diphosphate (MNXM1363833)
Mass and charge balanced.
Compounds:
- diphosphate (MNXM11; chebi:33019), HO7P2, charge -3, SMILES [H]OP(=O)([O-])OP(=O)([O-])[O-]
- (+)-beta-barbatene (MNXM13430; chebi:193086), C15H24, charge 0, SMILES C=C1CC[C@]2(C)C[C@H]1[C@]1(C)CCC[C@]21C
- (2E,6E)-farnesyl diphosphate (MNXM1363833; chebi:175763), C15H25O7P2, charge -3, SMILES CC(C)=CCC/C(C)=C/CC/C(C)=C/COP(=O)([O-])OP(=O)([O-])[O-]

The same reaction in each source database:
- MetaCyc: (2E,6E)-farnesyl diphosphate => (+)-beta-barbatene + diphosphate
- Rhea: (2E,6E)-farnesyl diphosphate = (+)-beta-barbatene + diphosphate
- ModelSEED: Farnesyldiphosphate = PPi + H+ + (+)-beta-barbatene

Names: RXN-8421.c
EC numbers: 4.2.3; 4.2.3.-
Source identifiers: MetaCyc RXN-8421, Rhea 81463, ModelSEED rxn24913
MetaNetX MNXR122320
